SLC19A1: innate immunity interactions
Curated in InnateDB. Organism: Homo sapiens.

- SLC19A1 interacts with CEBPB (transcriptional regulation; SLC19A1 dna). chromatin immunoprecipitation assay, hepatocyte, hepatoma cell line, PMID 15652157
- SLC19A1 interacts with SP1 (physical association; SLC19A1 dna). unspecified method, PMID 15652157; unspecified method, PMID 15214842; unspecified method, PMID 9620882; chromatin immunoprecipitation assay, hepatocyte, hepatoma cell line, PMID 15652157
- SLC19A1 interacts with SP3 (physical association; SLC19A1 dna). unspecified method, PMID 15652157; unspecified method, PMID 9620882; chromatin immunoprecipitation assay, hepatocyte, hepatoma cell line, PMID 15652157